roemerine
Rattus norvegicus, Comparative Toxicogenomics Database, MeSH C030169

Roemerine binds to protein:
- Htr2a (PMID 23039820)
